MNXR123610: cis-delta5-3-oxo-C24:1-[acyl-carrier protein] reductase

Reaction: O-[S-(3R-hydroxy-5Z-tetracosenoylpantetheine)-4'-phosphoryl]-L-serine residue + NADP(+) = O-[S-3-oxo-(5Z-tetracosenoylpantetheine)-4'-phosphoryl]-L-serine residue + H(+) + NADPH
Mass and charge balanced.
EC numbers: 1.1.1.100 (3-oxoacyl-[acyl-carrier-protein] reductase); 1.1.1.M9

The same reaction in each source database:
- MetaCyc RXN1G-72 (cis-delta5-3-oxo-C24:1-[acyl-carrier protein] reductase): a (3R,5Z)-3-hydroxytetracos-5-enoyl-[acp] + NADP+ <= a (5Z)-3-oxotetracos-5-enoyl-[acp] + NADPH + H+
- ModelSEED rxn26696 (cis-delta5-3-oxo-C24:1-[acyl-carrier protein] reductase; RXN1G-72.c): NADPH + H+ + a cis-delta5-3-oxo-C24:1-[acp] = NADP + a cis-delta5-3-hydroxyC24:1-[acp]
- ModelSEED rxn38651 (cis-delta5-3-oxo-C24:1-[acyl-carrier protein] reductase; RXN1G-72.d): NADPH + H+ + a cis-delta5-3-oxo-C24:1-[acp] = NADP + a cis-delta5-3-hydroxyC24:1-[acp]
- ModelSEED rxn38652 (cis-delta5-3-oxo-C24:1-[acyl-carrier protein] reductase; RXN1G-72.m): NADPH + H+ + a cis-delta5-3-oxo-C24:1-[acp] = NADP + a cis-delta5-3-hydroxyC24:1-[acp]
- ModelSEED rxn38653 (cis-delta5-3-oxo-C24:1-[acyl-carrier protein] reductase; RXN1G-72.n): NADPH + H+ + a cis-delta5-3-oxo-C24:1-[acp] = NADP + a cis-delta5-3-hydroxyC24:1-[acp]
